YNR061C (SGD:S000005344)
GO-CAM causal activity model. Organism: Saccharomyces cerevisiae S288C.

Annotated activities:
- YNR061C has no recorded molecular function [no data found: GO_REF:0000015]
- YNR061C has no recorded biological process [no data found: GO_REF:0000015]
Other statements:
- YNR061C (located in cytoplasm) [high throughput direct assay: PMID 22842922]
- YNR061C (located in fungal-type vacuole membrane) [high throughput direct assay: PMID 22842922]
- YNR061C (located in fungal-type vacuole) [high throughput direct assay: PMID 14562095]